Relations of Homo sapiens HK1 in HumanCyc, through Pathway Commons
The pairs below are inferred automatically from reactions and complexes. Any citations are for those, not for the pair itself.

HK1 catalyses a step that follows the step catalysed by AGL [PMID 1637300, 1871135, 2961257, 7150652, 7655856, 8325892 and 8 more]; GAA [PMID 1637300, 5466143]; GANC [PMID 1637300, 7018580, 12370436]; GBA1 [PMID 1637300, 15982918]; GBA2 [PMID 1637300, 1871135, 7150652, 7655856, 8325892, 8786021 and 8 more]; GBA3 [PMID 1637300, 1871135, 7150652, 7655856, 8325892, 8786021 and 10 more]; GLA [PMID 1637300]; GLB1 [PMID 1637300]; GLB1L3 [PMID 1637300]; LCT [PMID 1637300, 6786877, 12594539]; SI [PMID 807575, 1637300].
HK1 catalyses a step that precedes the step catalysed by G6PD [PMID 1637300, 1871135, 4382012, 5666113, 7150652, 8119488 and 10 more]; ISYNA1 [PMID 1637300, 12941308, 15024000].
HK1 controls consumption of D-hexose [PMID 1637300].
HK1 controls production of D-hexopyranose 6-phosphate(2-) [PMID 1637300].